KIF5B: innate immunity interactions
Curated in InnateDB. Organism: Homo sapiens.

EZH2 interacts with KIF5B (physical association). anti bait coimmunoprecipitation, epithelial cell, prostate gland, PMID 24457600; affinity chromatography technology, PMID 24457600
KIF5B interacts with Daxx (physical association). affinity chromatography technology, fibroblast, embryonic fibroblast cell line, PMID 18932217
KIF5B interacts with Stat3 (physical association). pull down, epithelial cell, embryonic kidney cell line, PMID 24013128